relA to dtd operon
Bacillus subtilis 168, SubtiWiki

Genes in order:
1. relA
2. dtd (BSU_27590): D-aminoacyl-tRNA deacylase
